EPHA8 (Homo sapiens): relations recorded in PhosphoSitePlus

EPHA8 controls phosphorylation of GLO1 [PMID 34838714].